S-1,2-dichlorovinyl-N-acetylcysteine
Mus musculus, Comparative Toxicogenomics Database, MeSH C049705

Interactions in context:
- ABCC2 protein results in increased transport of S-1,2-dichlorovinyl-N-acetylcysteine (PMID 20060011)
- Adenosine Triphosphate promotes the reaction [ABCC2 protein results in increased transport of S-1,2-dichlorovinyl-N-acetylcysteine] (PMID 20060011)
